Reaction: Cis 4 Hydroxy D proline = trans-4-hydroxy-L-proline
Not balanced or not checked.
Compounds:
- Cis 4 Hydroxy D proline (MNXM1091957; biggM:4hpro_DC)
- trans-4-hydroxy-L-proline (MNXM736064; chebi:58375), C5H9NO3, charge 0, SMILES O=C([O-])[C@@H]1C[C@@H](O)C[NH2+]1

The same reaction in each source database:
- BiGG: Cis 4 Hydroxy D proline = Trans 4 Hydroxy L proline C5H9NO3

Names: 4 hydroxyproline epimerase

Source identifiers: BiGG 4HPROE
MetaNetX MNXR154019
